MNXR194671: reaction in the MetaNetX namespace

Reaction: 2 reduced [NADPH--hemoprotein reductase] (MNXM1090405) + asperterpenoid A (MNXM1128760) + 2 O2 (MNXM735438) = 2 oxidized [NADPH--hemoprotein reductase] (MNXM1090406) + asperterpenoid B (MNXM1128761) + 3 H2O (WATER)
Not balanced or not checked.
Compounds:
- reduced [NADPH--hemoprotein reductase] (MNXM1090405; rheaG:11964)
- asperterpenoid A (MNXM1128760; chebi:167512), C25H37O3, charge -1, SMILES CC(C)[C@H]1CC[C@@]2(C)CC[C@]3(CO)CC4=C(C(=O)[O-])CC[C@H]4[C@]4(C)C[C@@H]4[C@H]3[C@H]12
- O2 (MNXM735438; chebi:15379), O2, charge 0, SMILES O=O
- oxidized [NADPH--hemoprotein reductase] (MNXM1090406; rheaG:11965)
- asperterpenoid B (MNXM1128761; chebi:167513), C25H34O4, charge -2, SMILES CC(C)[C@H]1CC[C@@]2(C)CC[C@]3(C(=O)[O-])CC4=C(C(=O)[O-])CC[C@H]4[C@]4(C)C[C@@H]4[C@H]3[C@H]12
- H2O (WATER; mnx:WATER), H2O, charge 0, SMILES [H]O[H]

The same reaction in each source database:
- Rhea 66840: asperterpenoid A + 2 reduced [NADPH--hemoprotein reductase] + 2 O2 = asperterpenoid B + 2 oxidized [NADPH--hemoprotein reductase] + 3 H2O + 3 H(+)
